Egfr-Grb2-Sos1 complex
Organism: Mus musculus
Source: CORUM 5.0

Subunits:
- Egfr
- Grb2
- Sos1